Organism: Homo sapiens

Receptors in cell-cell communication lists:
- CXCR3 (C-X-C chemokine receptor type 3): listed by Kirouac 2010

Ligand: CXCL10 (IP-10)